Signaling without Wnt (Canonical) ( Canonical Wnt signaling pathway Diagram )
Source: INOH, through Pathway Commons. Organism: Homo sapiens.
Pathway Commons derived these pairs by rule from the database's reactions. Any PMIDs belong to those reactions, and may not test the pair. Where INOH names a whole class, such as kinases, every member is listed, tested or not.

Relations between its molecules:
Found in complexes with one another: LEF1, TLE1.
Found in complexes with one another: LEF1, TLE2.
Found in complexes with one another: LEF1, TLE3.
Found in complexes with one another: LEF1, TLE4.
Found in complexes with one another: TCF7, TLE1.
Found in complexes with one another: TCF7, TLE2.
Found in complexes with one another: TCF7, TLE3.
Found in complexes with one another: TCF7, TLE4.
Found in complexes with one another: TCF7L1, TLE1.
Found in complexes with one another: TCF7L1, TLE2.
Found in complexes with one another: TCF7L1, TLE3.
Found in complexes with one another: TCF7L1, TLE4.
Found in complexes with one another: TCF7L2, TLE1.
Found in complexes with one another: TCF7L2, TLE2.
Found in complexes with one another: TCF7L2, TLE3.
Found in complexes with one another: TCF7L2, TLE4.

Genes (8): LEF1, TCF7, TCF7L1, TCF7L2, TLE1, TLE2, TLE3, TLE4